# EGFR;Kinase
Organism: Homo sapiens
Source: Surfaceome, subclasses

Members (4):
- EGFR, ERBB2, ERBB3, ERBB4